Reaction: (2E)-2-propylpent-2-enoyl-CoA (MNXM1119495) + H2O (WATER) = (3S)-3-hydroxy-2-propylpentanoyl-CoA (MNXM1132474)
Mass and charge balanced.

The same reaction in each source database:
- MetaCyc: (3S)-3-hydroxy-2-propylpentanoyl-CoA <=> (2E)-2-propylpent-2-enoyl-CoA + H2O

Names: enoyl-CoA hydratase
EC numbers: 4.2.1.17 (enoyl-CoA hydratase)
Source identifiers: MetaCyc RXN-21766
MetaNetX MNXR193396
